MNXR189010: (3Z)-butenoyl-CoA isomerase

Reaction: (2E)-butenoyl-CoA (MNXM1363936) = vinylacetyl-CoA (MNXM2159)
Mass and charge balanced.
Compounds:
- (2E)-butenoyl-CoA (MNXM1363936; chebi:57332), C25H36N7O17P3S, charge -4, SMILES C/C=C/C(=O)SCCNC(=O)CCNC(=O)[C@H](O)C(C)(C)COP(=O)([O-])OP(=O)([O-])OC[C@H]1O[C@@H](N2C=NC3=C2N=CN=C3N)[C@H](O)[C@@H]1OP(=O)([O-])[O-]
- vinylacetyl-CoA (MNXM2159; chebi:57396), C25H36N7O17P3S, charge -4, SMILES C=CCC(=O)SCCNC(=O)CCNC(=O)[C@H](O)C(C)(C)COP(=O)([O-])OP(=O)([O-])OC[C@H]1O[C@@H](N2C=NC3=C2N=CN=C3N)[C@H](O)[C@@H]1OP(=O)([O-])[O-]
EC numbers: 5.3.3.3 (vinylacetyl-CoA Delta-isomerase)

The same reaction in each source database:
- BiGG BUT3ZI_m ((3Z)-butenoyl-CoA isomerase): Crotonoyl-CoA = Vinylacetyl-CoA
- BiGG VACOAI (Vinylacetyl-CoA Delta-isomerase): Crotonoyl-CoA = Vinylacetyl-CoA
- KEGG R03031 (vinylacetyl-CoA Delta3-Delta2-isomerase): Vinylacetyl-CoA <=> Crotonoyl-CoA
- MetaCyc VINYLACETYL-COA-DELTA-ISOMERASE-RXN: vinylacetyl-CoA => crotonyl-CoA
- Rhea 10572: vinylacetyl-CoA = (2E)-butenoyl-CoA
- ModelSEED rxn02171 (Vinylacetyl-CoA delta3-delta2-isomerase; R03031; delta3-cis-delta2-trans-enoyl-CoA isomerase; vinylacetyl coenzyme A delta-isomerase; vinylacetyl coenzyme A isomerase; vinylacetyl-CoA delta-isomerase; vinylacetyl-CoA delta3-delta2-isomerase): 3-Butenoyl-CoA = Crotonyl-CoA
- VMH 3BTCOAI: 3-Butenoyl-CoA => crotonoyl-CoA(4-)
